Organism: Homo sapiens

Steps (the source gives no order; links and order are inferred where one step's product is used by another):

Step 1: Transport
Akt1 [cytoplasm] => Akt1 [plasma membrane]
Catalyst: PI-3-4-5-P3 [plasma membrane]
Evidence (PubMed): 17407381
Followed by: step 2

Step 2
Akt1 => Akt1 {active, O-phospho-L-threonine at 308}
Location: plasma membrane
Catalyst: PDK1/Src/Hsp90 {active, form 1}
Where:
  PDK1/Src/Hsp90 {active, form 1} = complex of HSP90 (HSP90AA1), Src, PDK1 (PDPK1) {active, O4'-phospho-L-tyrosine at 9, O-phospho-L-serine at 241}
Evidence (PubMed): 9094314, 17407381, 18024423, 9637919
Followed by: step 18, step 3, step 12, step 6, step 19, step 23, step 13, step 14, step 7, step 16, step 17

Step 3
BAD/BCL-X(L) {form 2} => BAD/BCL-X(L) {form 1}
Catalyst: Akt1 {active, O-phospho-L-threonine at 308} [plasma membrane]
Where:
  BAD/BCL-X(L) {form 2} = complex of BCL-X(L) (BCL2L1), BAD
  BAD/BCL-X(L) {form 1} = complex of BAD {O-phospho-L-serine at 99}, BCL-X(L) (BCL2L1)
Evidence (PubMed): 9346240, 9381178
Followed by: step 4

Step 4: Complex assembly
YWHAZ + BAD/BCL-X(L) {form 1} => BAD/BCL-X(L)/YWHAZ
Where:
  BAD/BCL-X(L)/YWHAZ = complex of BAD {O-phospho-L-serine at 99}, BCL-X(L) (BCL2L1), YWHAZ
Evidence (PubMed): 10949026
Followed by: step 5

Step 5: Complex assembly
BAD/BCL-X(L)/YWHAZ => BAD/YWHAZ {inactive} + BCL-X(L) (BCL2L1)
Catalyst: PKA (PRKACA) {active}
Where:
  BAD/YWHAZ {inactive} = complex of YWHAZ, BAD {O-phospho-L-serine at 99, O-phospho-L-serine at 118}
Evidence (PubMed): 10949026
Followed by: cell survival

Step 6
Akt1 {active, O-phospho-L-threonine at 308} => Akt1 {active, O-phospho-L-threonine at 308, O-phospho-L-serine at 473}
Location: plasma membrane
Catalyst: DNA-PKcs (PRKDC) {active}
Evidence (PubMed): 15262962
Followed by: step 8, step 10

Step 7
Akt1 {active, O-phospho-L-threonine at 308} => Akt1 {active, O-phospho-L-threonine at 308, O-phospho-L-serine at 473}
Location: plasma membrane
Catalyst: mTORC2
Where:
  mTORC2 = complex of mTOR, RICTOR, GBL (MLST8), SIN1 (MAPKAP1)
Evidence (PubMed): 16962653, 16919458, 15718470
Followed by: step 8, step 10

Step 8
FOXO1-3a-4 => FOXO1-3a-4-inactive {inactive}
Location: nucleus
Catalyst: Akt1 {active, O-phospho-L-threonine at 308, O-phospho-L-serine at 473} [plasma membrane]
Where:
  FOXO1-3a-4 = any of FOXO3a, FOXO4, FOXO1
  FOXO1-3a-4-inactive {inactive} = any of FOXO3a {O-phospho-L-threonine at 32, O-phospho-L-serine at 253, O-phospho-L-serine at 315}, FOXO4 {O-phospho-L-threonine at 32, O-phospho-L-serine at 197, O-phospho-L-serine at 262}, FOXO1 {O-phospho-L-threonine at 24, O-phospho-L-serine at 256, O-phospho-L-serine at 319}
Evidence (PubMed): 10102273
Followed by: step 9

Step 9: Complex assembly
FOXO1-3a-4-inactive {inactive} [nucleus] + 14-3-3 family [nucleus] => FOXO1-3a-4/14-3-3 family {inactive} [cytoplasm]
Where:
  14-3-3 family = any of YWHAH, YWHAZ, YWHAQ, YWHAS (SFN), 14-3-3 E (YWHAE), YWHAG, YWHAB
  FOXO1-3a-4/14-3-3 family {inactive} = complex of FOXO1-3a-4-inactive {inactive}, 14-3-3 family
Evidence (PubMed): 11864996, 10217147, 10102273, 10358075
Followed by: negative regulation of cell cycle, cell survival

Step 10
p27Kip1 (CDKN1B) => p27Kip1 (CDKN1B) {O-phospho-L-threonine at 157}
Catalyst: Akt1 {active, O-phospho-L-threonine at 308, O-phospho-L-serine at 473} [plasma membrane]
Evidence (PubMed): 12244302, 12244301, 12244303
Followed by: step 11

Step 11: Complex assembly
KPNA1 + 14-3-3 family [cytoplasm] + p27Kip1 (CDKN1B) {O-phospho-L-threonine at 157} => p27Kip1/KPNA1 {active} + p27Kip1/14-3-3 family {inactive} [cytoplasm]
Where:
  p27Kip1/KPNA1 {active} = complex of KPNA1, p27Kip1 (CDKN1B) {O-phospho-L-threonine at 157}
  p27Kip1/14-3-3 family {inactive} = complex of 14-3-3 family, p27Kip1 (CDKN1B) {O-phospho-L-threonine at 157}
Evidence (PubMed): 15057270, 12244302, 12244301, 12244303
Followed by: negative regulation of cell cycle

Step 12
Caspase 9 (CASP9) => Caspase 9 (CASP9) {inactive, O-phospho-L-serine at 196}
Catalyst: Akt1 {active, O-phospho-L-threonine at 308} [plasma membrane]
Evidence (PubMed): 9812896
Followed by: cell survival

Step 13
GSK3 => GSK3-inactive (GSK3B) {inactive}
Catalyst: Akt1 {active, O-phospho-L-threonine at 308} [plasma membrane]
Where:
  GSK3 = any of GSK3beta, GSK3alpha
  GSK3-inactive (GSK3B) {inactive} = any of GSK3beta {inactive, O-phospho-L-serine at 9}, GSK3alpha {inactive, O-phospho-L-serine at 21}
Evidence (PubMed): 8524413
Followed by: G1/S transition of mitotic cell cycle

Step 14
IKK alpha (CHUK) => IKK alpha (CHUK) {O-phospho-L-threonine at 23}
Location: cytoplasm
Catalyst: Akt1 {active, O-phospho-L-threonine at 308} [plasma membrane]
Evidence (PubMed): 10485710
Followed by: step 15

Step 15
Inputs: IKK alpha (CHUK) {O-phospho-L-threonine at 23}
Location: cytoplasm

Step 16: Complex assembly
ASK1 (MAP3K5) + Akt1 {active, O-phospho-L-threonine at 308} [plasma membrane] => AKT1/ASK1
Positive regulators: the process response to stress
Where:
  AKT1/ASK1 = complex of Akt1 {active, O-phospho-L-threonine at 308}, ASK1 (MAP3K5) {inactive, O-phospho-L-serine at 83}
Evidence (PubMed): 11154276
Followed by: JNK cascade

Step 17: Complex assembly
RAF1 + Akt1 {active, O-phospho-L-threonine at 308} [plasma membrane] => AKT1/RAF1 {active}
Where:
  AKT1/RAF1 {active} = complex of Akt1 {active, O-phospho-L-threonine at 308}, RAF1 {inactive, O-phospho-L-serine at 259}
Evidence (PubMed): 10576741
Followed by: MAPKKK cascade

Step 18
Inputs: Akt1 {active, O-phospho-L-threonine at 308}
Location: plasma membrane

Step 19
Inputs: Akt1 {active, O-phospho-L-threonine at 308}
Location: plasma membrane

Step 20
AKT2 => AKT2 {active, O-phospho-L-threonine at 309}
Catalyst: PDK1 (PDPK1) {active} [plasma membrane] | PI-3-4-5-P3 [plasma membrane]
Evidence (PubMed): 9512493
Followed by: step 21, step 23

Step 21
AS160 (TBC1D4) {active} => AS160 (TBC1D4) {inactive, O-phospho-L-serine at 318, O-phospho-L-serine at 570, O-phospho-L-serine at 588, O-phospho-L-threonine at 642, O-phospho-L-threonine at 751}
Catalyst: AKT2 {active, O-phospho-L-threonine at 309}
Evidence (PubMed): 12637568
Followed by: step 22

Step 22: Transport with reaction
GLUT4 (SLC2A4) [cytoplasm] => GLUT4 (SLC2A4) {active} [plasma membrane]
Catalyst: AS160 (TBC1D4) {inactive, O-phospho-L-serine at 318, O-phospho-L-serine at 570, O-phospho-L-serine at 588, O-phospho-L-threonine at 642, O-phospho-L-threonine at 751}
Evidence (PubMed): 16213228, 12637568
Followed by: glucose import

Step 23: Complex assembly
AKT2 {active, O-phospho-L-threonine at 309} + p21CIP1 (CDKN1A) [nucleus] => AKT2/p21CIP1 {active} [nucleus] + p21CIP1 (CDKN1A) {O-phospho-L-threonine at 145} [nucleus]
Catalyst: Akt1 {active, O-phospho-L-threonine at 308} [plasma membrane]
Where:
  AKT2/p21CIP1 {active} = complex of p21CIP1 (CDKN1A), AKT2 {O-phospho-L-threonine at 309}
Evidence (PubMed): 11231573, 16982699
Followed by: step 24, negative regulation of cell cycle

Step 24: Transport with reaction
p21CIP1 (CDKN1A) {O-phospho-L-threonine at 145} [nucleus] => p21CIP1 (CDKN1A) {inactive, O-phospho-L-threonine at 145} [cytoplasm]
Evidence (PubMed): 11231573
Followed by: negative regulation of cell cycle

Step 25
AKT3 => AKT3 {active, O-phospho-L-threonine at 305}
Catalyst: PI-3-4-5-P3 [plasma membrane] | PDK1 (PDPK1) {active} [plasma membrane]
Evidence (PubMed): 9512493

Members (35): AKT1, AKT2, AKT3, BAD, BCL2L1, CASP9, CDKN1A, CDKN1B, CHUK, FOXO1, FOXO3, FOXO4, GSK3A, GSK3B, HSP90AA1, KPNA1, MAP3K5, MAPKAP1, MLST8, MTOR, PDPK1, PRKACA, PRKDC, RAF1, RICTOR, SFN, SLC2A4, SRC, TBC1D4, YWHAB, YWHAE, YWHAG, YWHAH, YWHAQ, YWHAZ

These steps make up the pathway: Class I PI3K signaling events mediated by Akt
NCI-Nature Pathway Interaction Database pi3kciaktpathway

Outcomes:
- G1/S transition of mitotic cell cycle: positive regulators: GSK3-inactive (GSK3B) {inactive}
- JNK cascade: inhibitors (-): AKT1/ASK1
- MAPKKK cascade: inhibitors (-): AKT1/RAF1 {active}
- cell survival: positive regulators: Caspase 9 (CASP9) {inactive, O-phospho-L-serine at 196}
- cell survival: positive regulators: FOXO1-3a-4/14-3-3 family {inactive}
- cell survival: positive regulators: BCL-X(L) (BCL2L1)
- negative regulation of cell cycle: inhibitors (-): p27Kip1/14-3-3 family {inactive}
- negative regulation of cell cycle: inhibitors (-): p21CIP1 (CDKN1A) {inactive, O-phospho-L-threonine at 145}
- negative regulation of cell cycle: positive regulators: AKT2/p21CIP1 {active}
- negative regulation of cell cycle: inhibitors (-): FOXO1-3a-4/14-3-3 family {inactive}
- glucose import: positive regulators: GLUT4 (SLC2A4) {active}